# [amino group carrier protein]-lysine/ornithine hydrolase
KEGG ortholog K05831
Symbol: lysK, argE
EC: 3.5.1.130, 3.5.1.132

[Reactions catalysed]
- LysW-gamma-L-lysine + H2O <=> L-Lysine + alpha-Aminoadipate carrier protein LysW (R09779)
- LysW-L-ornithine + H2O <=> L-Ornithine + alpha-Aminoadipate carrier protein LysW (R10933)

[Pathways]
- Arginine biosynthesis (map00220)
- Lysine biosynthesis (map00300)
- Metabolic pathways (map01100)
- 2-Oxocarboxylic acid metabolism (map01210)
- Biosynthesis of amino acids (map01230)

[Modules]
- Lysine biosynthesis, mediated by LysW, 2-aminoadipate => lysine (M00031)
- Ornithine biosynthesis, mediated by LysW, glutamate => ornithine (M00763)

[Functional classification]
- Enzymes > 3. Hydrolases > 3.5  Acting on carbon-nitrogen bonds, other than peptide bonds > 3.5.1  In linear amides > 3.5.1.130  [amino group carrier protein]-lysine hydrolase
- Enzymes > 3. Hydrolases > 3.5  Acting on carbon-nitrogen bonds, other than peptide bonds > 3.5.1  In linear amides > 3.5.1.132  [amino group carrier protein]-ornithine hydrolase

[Cross-references]
- COG: COG0624

[References]
- Miyazaki J et al. Characterization of a lysK gene as an argE homolog in Thermus thermophilus HB27. FEBS Lett 512:269-74 (2002) doi:10.1016/S0014-5793(02)02290-1
- Horie A et al. Discovery of proteinaceous N-modification in lysine biosynthesis of Thermus thermophilus. Nat Chem Biol 5:673-9 (2009) doi:10.1038/nchembio.198
- Ouchi T et al. Lysine and arginine biosyntheses mediated by a common carrier protein in Sulfolobus. Nat Chem Biol 9:277-83 (2013) doi:10.1038/nchembio.1200
